Drug: Divalproex sodium (USP)
KEGG drug D00304
Also called: Valproate semisodium (INN); Depakote (TN)

## Properties
Formula: (C8H15O2. Na)n. (C8H16O2)m

## Efficacy
Anticonvulsant

## Diseases
Bipolar disorder

## Targets
ABAT
SSADH
GAD
CACNA1-T

## Pathways of the targets
Calcium signaling pathway (hsa04020)
GABAergic synapse (hsa04727)

## Class
Cardiovascular agent
DG01575  Calcium channel blocker
DG01573  Calcium channel T type blocker
Neuropsychiatric agent
DG03199  Antiepileptic agent
DG02035  Fatty acid antiepileptic

## Products
DIVALPROEX SODIUM (A-S Medication Solutions), DIVALPROEX SODIUM (A-S Medication Solutions), DIVALPROEX SODIUM (A-S Medication Solutions), DIVALPROEX SODIUM (A-S Medication Solutions), DIVALPROEX SODIUM (A-S Medication Solutions), DIVALPROEX SODIUM (A-S Medication Solutions), DIVALPROEX SODIUM (A-S Medication Solutions), DIVALPROEX SODIUM (A-S Medication Solutions), DIVALPROEX SODIUM (A-S Medication Solutions), DIVALPROEX SODIUM (ATLANTIC BIOLOGICALS CORP.), DIVALPROEX SODIUM (ATLANTIC BIOLOGICALS CORP.), DIVALPROEX SODIUM (Ajanta Pharma USA), DIVALPROEX SODIUM (Alembic Pharmaceuticals Limited), DIVALPROEX SODIUM (Alembic Pharmaceuticals), DIVALPROEX SODIUM (American Health Packaging), DIVALPROEX SODIUM (American Health Packaging), DIVALPROEX SODIUM (American Health Packaging), DIVALPROEX SODIUM (American Health Packaging), DIVALPROEX SODIUM (American Health Packaging), DIVALPROEX SODIUM (American Health Packaging), DIVALPROEX SODIUM (Amneal Pharmaceuticals LLC), DIVALPROEX SODIUM (Aphena Pharma Solutions - Tennessee), DIVALPROEX SODIUM (Aphena Pharma Solutions - Tennessee), DIVALPROEX SODIUM (Aphena Pharma Solutions - Tennessee), DIVALPROEX SODIUM (Aphena Pharma Solutions - Tennessee), DIVALPROEX SODIUM (Aphena Pharma Solutions - Tennessee), DIVALPROEX SODIUM (Aphena Pharma Solutions - Tennessee), DIVALPROEX SODIUM (Aphena Pharma Solutions - Tennessee), DIVALPROEX SODIUM (Aphena Pharma Solutions - Tennessee), DIVALPROEX SODIUM (Aurobindo Pharma Limited), DIVALPROEX SODIUM (Aurobindo Pharma Limited), DIVALPROEX SODIUM (AvPAK), DIVALPROEX SODIUM (Bionpharma), DIVALPROEX SODIUM (BluePoint Laboratories), DIVALPROEX SODIUM (BluePoint Laboratories), DIVALPROEX SODIUM (BluePoint Laboratories), DIVALPROEX SODIUM (Bryant Ranch Prepack), DIVALPROEX SODIUM (Bryant Ranch Prepack), DIVALPROEX SODIUM (Bryant Ranch Prepack), DIVALPROEX SODIUM (Bryant Ranch Prepack), DIVALPROEX SODIUM (Bryant Ranch Prepack), DIVALPROEX SODIUM (Bryant Ranch Prepack), DIVALPROEX SODIUM (Bryant Ranch Prepack), DIVALPROEX SODIUM (Bryant Ranch Prepack), DIVALPROEX SODIUM (Bryant Ranch Prepack), DIVALPROEX SODIUM (Bryant Ranch Prepack), DIVALPROEX SODIUM (Bryant Ranch Prepack), DIVALPROEX SODIUM (Bryant Ranch Prepack), DIVALPROEX SODIUM (Bryant Ranch Prepack), DIVALPROEX SODIUM (Bryant Ranch Prepack), DIVALPROEX SODIUM (Bryant Ranch Prepack), DIVALPROEX SODIUM (Bryant Ranch Prepack), DIVALPROEX SODIUM (Bryant Ranch Prepack), DIVALPROEX SODIUM (Camber Pharmaceuticals), DIVALPROEX SODIUM (Cardinal Health 107), DIVALPROEX SODIUM (Cardinal Health 107), DIVALPROEX SODIUM (Cardinal Health 107), DIVALPROEX SODIUM (Cardinal Health 107), DIVALPROEX SODIUM (Cardinal Health 107), DIVALPROEX SODIUM (Cardinal Health 107), DIVALPROEX SODIUM (Coupler LLC), DIVALPROEX SODIUM (Coupler LLC), DIVALPROEX SODIUM (Coupler LLC), DIVALPROEX SODIUM (Coupler LLC), DIVALPROEX SODIUM (Dr. Reddy's Laboratories), DIVALPROEX SODIUM (Dr. Reddy's Laboratories), DIVALPROEX SODIUM (Dr. Reddy's Laboratories), DIVALPROEX SODIUM (Dr.Reddy's Laboratories Limited), DIVALPROEX SODIUM (First Nation Group), DIVALPROEX SODIUM (Lifestar Pharma LLC), DIVALPROEX SODIUM (Lupin Pharmaceuticals), DIVALPROEX SODIUM (Lupin Pharmaceuticals), DIVALPROEX SODIUM (Major Pharmaceuticals), DIVALPROEX SODIUM (Major Pharmaceuticals), DIVALPROEX SODIUM (Major Pharmaceuticals), DIVALPROEX SODIUM (Major Pharmaceuticals), DIVALPROEX SODIUM (Mylan Institutional), DIVALPROEX SODIUM (Mylan Pharmaceuticals), DIVALPROEX SODIUM (NCS HealthCare of KY), DIVALPROEX SODIUM (NCS HealthCare of KY), DIVALPROEX SODIUM (NCS HealthCare of KY), DIVALPROEX SODIUM (NCS HealthCare of KY), DIVALPROEX SODIUM (NorthStar Rx LLC), DIVALPROEX SODIUM (NorthStar Rx LLC), DIVALPROEX SODIUM (NuCare Pharmaceuticals), DIVALPROEX SODIUM (PD-Rx Pharmaceuticals), DIVALPROEX SODIUM (PD-Rx Pharmaceuticals), DIVALPROEX SODIUM (PD-Rx Pharmaceuticals), DIVALPROEX SODIUM (Preferred Pharmaceuticals), DIVALPROEX SODIUM (Preferred Pharmaceuticals), DIVALPROEX SODIUM (Proficient Rx LP), DIVALPROEX SODIUM (Proficient Rx LP), DIVALPROEX SODIUM (REMEDYREPACK), DIVALPROEX SODIUM (REMEDYREPACK), DIVALPROEX SODIUM (REMEDYREPACK), DIVALPROEX SODIUM (REMEDYREPACK), DIVALPROEX SODIUM (REMEDYREPACK), DIVALPROEX SODIUM (REMEDYREPACK), DIVALPROEX SODIUM (REMEDYREPACK), DIVALPROEX SODIUM (REMEDYREPACK), DIVALPROEX SODIUM (REMEDYREPACK), DIVALPROEX SODIUM (REMEDYREPACK), DIVALPROEX SODIUM (REMEDYREPACK), DIVALPROEX SODIUM (REMEDYREPACK), DIVALPROEX SODIUM (REMEDYREPACK), DIVALPROEX SODIUM (REMEDYREPACK), DIVALPROEX SODIUM (REMEDYREPACK), DIVALPROEX SODIUM (REMEDYREPACK), DIVALPROEX SODIUM (REMEDYREPACK), DIVALPROEX SODIUM (Rising Pharma Holdings), DIVALPROEX SODIUM (ST. MARY'S MEDICAL PARK PHARMACY), DIVALPROEX SODIUM (ST. MARY'S MEDICAL PARK PHARMACY), DIVALPROEX SODIUM (Sun Pharmaceutical Industries), DIVALPROEX SODIUM (Unichem Pharmaceuticals (USA)), DIVALPROEX SODIUM (Unichem Pharmaceuticals (USA)), DIVALPROEX SODIUM (Upsher-Smith Laboratories), DIVALPROEX SODIUM (Zydus Lifesciences Limited), DIVALPROEX SODIUM (Zydus Pharmaceuticals USA), DIVALPROEX SODIUM D/R (Direct_Rx), DIVALPROEX SODIUM ER (Direct_Rx)

## Classification
Anatomical Therapeutic Chemical (ATC) classification > N NERVOUS SYSTEM > N03 ANTIEPILEPTICS > N03A ANTIEPILEPTICS > N03AG Fatty acid derivatives > N03AG01 Valproic acid
USP drug classification > Anticonvulsants > Anticonvulsants, Other > Divalproex
USP drug classification > Antimigraine Agents > Antimigraine Agents, Other > Divalproex
USP drug classification > Bipolar Agents > Mood Stabilizers > Divalproex
Drug groups > Cardiovascular agent > DG01575  Calcium channel blocker > DG01573  Calcium channel T type blocker > DG00849  Valproic acid
Drug groups > Neuropsychiatric agent > DG03199  Antiepileptic agent > DG02035  Fatty acid antiepileptic > DG00849  Valproic acid
Drug classes > Neuropsychiatric agent > DG03199  Antiepileptic agent
Target-based classification of drugs > Ion channels > Voltage-gated ion channels > Calcium channels > CACNA1-T
Target-based classification of drugs > Enzymes > Oxidoreductases (EC1) > Dehydrogenases > SSADH
Target-based classification of drugs > Enzymes > Transferases (EC2) > Aminotransferase > ABAT
Target-based classification of drugs > Enzymes > Lyases (EC4) > Carboxy-lyases > GAD
Pharmacogenomic biomarkers [br08341.html] > Polymorphisms and mutations affecting drug response

## Comment
Fatty acid derivative
Valproic acid is contraindicated in patients with known urea cycle disorders
ATC code: N03AG01
Chemical structure group: DG00849
Product (DG00849): D00399<US> D00304<US> D00710<JP/US>

## Cross-references
CAS: 76584-70-8
PubChem: 7847370
ChEBI: 4667
LigandBox: D00304
